ERH: innate immunity interactions
Curated in InnateDB. Organism: Homo sapiens.

BMI1 physically associates with ERH (physical association). coimmunoprecipitation, epithelial cell, prostate gland, PMID 24457600
EEB physically associates with ERH (physical association). anti bait coimmunoprecipitation, epithelial cell, prostate gland, PMID 24457600
RNF2 (RING1B) physically associates with ERH (physical association). anti bait coimmunoprecipitation, epithelial cell, prostate gland, PMID 24457600